EC 1.13.11.25: 3,4-dihydroxy-9,10-secoandrosta-1,3,5(10)-triene-9,17-dione 4,5-dioxygenase (BRENDA)
Reaction: 3,4-dihydroxy-9,10-secoandrosta-1,3,5(10)-triene-9,17-dione + O2 = 3-hydroxy-5,9,17-trioxo-4,5:9,10-disecoandrosta-1(10),2-dien-4-oate
Class: Oxidoreductases > Acting on single donors with incorporation of molecular oxygen (oxygenases) > With incorporation of two atoms of oxygen
Synonyms: 3-alkylcatechol 2,3-dioxygenase, steroid 4,5-dioxygenase, tesB
KEGG pathways: Microbial metabolism in diverse environments
MetaCyc pathways: 2-hydroxybiphenyl degradation; androstenedione degradation I (aerobic); biphenyl degradation
BRENDA pathways: androgen and estrogen metabolism

Nozaki, M. Nonheme iron dioxygenase (1974), Mol. Mech. Oxygen Activ. (Hayaishi, O., ed.) Academic Press, New York, , 135-165.
Organisms: Rhodococcus equi
Reaction and mechanism: 3,4-dihydroxy-9,10-secoandrosta-1,3,5(10)-triene-9,17-dione + O2 = 3-hydroxy-5,9,17-trioxo-4,5:9,10-disecoandrosta-1(10),2-dien-4-oate (proximal extradiol cleavage)
Natural substrates and products: 3,4-dihydroxy-9,10-secoandrosta-1,3,5(10)-triene-9,17-dione + O2 -> 3-hydroxy-5,9,17-trioxo-4,5:9,10-disecoandrosta-1(10),2-dien-4-oate
Substrates and products: 3-isopropylcatechol + O2 -> ?; 3-tert-butyl-5-methylcatechol + O2 -> ?
Metals and ions: Fe2+ (1.13 gatom per mol of enzyme, stimulation of reaction)
Inhibitors (-): 2,2'-dipyridyl (noncompetitive inhibition); 4-hydroxymercuribenzoate (1 mM, 87% inhibition after 10 min); 4-Isopropylcatechol (competitive vs. organic substrate, uncompetitive vs. O2); 8-hydroxyquinoline (1 mM, 90% inhibition after 10 min, noncompetitive inhibition); o-phenanthroline (1 mM, 68% inhibition after 10 min, noncompetitive inhibition); sodium iodoacetate (1 mM, 70% inhibition after 10 min)
Molecular weight: 286000 Da
Stability: acetone stabilizes

Tai, H.H.; Sih, C.J. 3,4-Dihydroxy-9,10-secoandrosta-1,3,5(10)-triene-9,17-dione 4,5-dioxygenase from Nocardia restrictus. I. Isolation of the enzyme and study of its physical and chemical properties (1970), J. Biol. Chem., 245, 5062-5071.
Organisms: Rhodococcus equi
Natural substrates and products: 3,4-dihydroxy-9,10-secoandrosta-1,3,5(10)-triene-9,17-dione + O2 -> 3-hydroxy-5,9,17-trioxo-4,5:9,10-disecoandrosta-1(10),2-dien-4-oate
Substrates and products: 3-methylcatechol -> ? (7.4% of activity with 3-isopropylcatechol); 4-methylcatechol -> ? (4.3% of activity with 3-isopropylcatechol)
Metals and ions: Fe2+ (1.13 gatom per mol of enzyme, stimulation of reaction)
Inhibitors (-): 2,2'-dipyridyl; 8-hydroxyquinoline; o-phenanthroline
Specific activity: 22.17 µmol/min/mg
Molecular weight: 274000 Da (sedimentation equilibrium); 286000 Da (sedimentation velocity)
pH optimum: 5.8-7.5
pH range: 4.5 (inactive below)
Storage: -20°C, 10% acetone, relatively long perids, no loss of activity
Purification: acetone, freezing and thawing, DEAE-cellulose, calcium phosphate cellulose

Gibson, D.T.; Wang, K.C.; Sih, C.J.; Whitlock, H. Mechanisms of steroid oxidation by microorganisms. IX. On the mechanism of ring A cleavage in the degradation of 9,10-seco steroids by microorganisms (1966), J. Biol. Chem., 241, 551-559.
Organisms: Rhodococcus equi
Natural substrates and products: 3,4-dihydroxy-9,10-secoandrosta-1,3,5(10)-triene-9,17-dione + O2 -> 3-hydroxy-5,9,17-trioxo-4,5:9,10-disecoandrosta-1(10),2-dien-4-oate
Metals and ions: Fe2+ (1.13 gatom per mol of enzyme, stimulation of reaction)
Molecular weight: 286000 Da

Horinouchi, M.; Hayashi, T.; Kudo, T. The genes encoding the hydroxylase of 3-hydroxy-9,10-secoandrosta-1,3,5(10)-triene-9,17-dione in steroid degradation in Comamonas testosteroni TA441 (2004), J. Steroid Biochem. Mol. Biol., 92, 143-154.
Organisms: Comamonas testosteroni
Natural substrates and products: 3,4-dihydroxy-9,10-secoandrosta-1,3,5(10)-triene-9,17-dione + O2 -> 3-hydroxy-5,9,17-trioxo-4,5:9,10-disecoandrosta-1(10),2-dien-4-oate
Names used: tesB